Graft-versus-host disease signaling pathway and miRNA interactions obtained using IPA
MicroRNAs: The Missing Link in the Biology of Graft-Versus-Host Disease?. Sadaf Atarod, et al. Front Immunol. 2013;4:420. PMC3845018, Figure 3

Graft-versus-host disease signaling pathway and miRNA interactions obtained using IPA. Classical GVHD signaling pathway was selected from the IPA knowledge base and eight miRNAs were identified to interact with the various components of the pathway. Chemokines and genes are represented as nodes of various shapes and the biological relationship and interactions between them are represented as a line. Direct experimentally proven interactions are represented with a solid line, while indirect interactions are shown as a dashed line. All the interactions are supported by at least one reference from either the literature or from the information available in the Ingenuity Pathways Knowledge Base. The direction of the interaction is indicated with the arrow head. miR-146a-5p and miR-155-5p are mature miRNAs while miR-515, miR-346, miR-143, miR-373, miR-31, and miR-29 could be primary, precursor or even mature forms of miRNAs.

Candidate Homo sapiens genes, from OCR of the figure and alias matching: TRAF6, TNF, CXCL10, CD4, CD28, HGF, TOE1
